Organism: Coccidioides immitis RS
EC: 4.1.2.13
Specific function: Catalyzes the aldol condensation of dihydroxyacetone phosphate (DHAP or glycerone-phosphate) with glyceraldehyde 3-phosphate (G3P) to form fructose 1,6-bisphosphate (FBP) in gluconeogenesis and the reverse reaction in glycolysis.
Domains: F_bP_aldolase (PF01116)

## Pathways
Biosynthesis of amino acids (map01230); Biosynthesis of secondary metabolites (map01110); Carbon metabolism (map01200); Fructose and mannose metabolism (map00051); glycolysis; Glycolysis / Gluconeogenesis (map00010); Methane metabolism (map00680); Pentose phosphate pathway (map00030)

## Gene Ontology
Biological process: glycolysis
Molecular function: fructose-bisphosphate aldolase activity; zinc ion binding

## References
PMID 19717792, PMID 20516208

Protein: Putative fructose-bisphosphate aldolase (gene (REFSEQ) KETOSE-BISPHOSPHATE ALDOLASE, UniProt P0CJ44, HMDBP13138); also called FBP aldolase, FBPA, Putative fructose-1,6-bisphosphate aldolase